IL-36 signaling in dendritic cell (Mouse)
Organism: Mus musculus
Type: Gene Ontology causal activity model
Created with GO AI HUB.
Gene products: Il1rl2, Il36b, Mapk14

Activities:
1. cytokine activity, enabled by Il36b [PMID 21705523]
   input: Il1rl2 [PMID 21705523]
   occurs in: extracellular region [GO_REF:0000033]
   part of: cytokine-mediated signaling pathway (part of positive regulation of inflammatory response) [PMID 21705523]
   directly positively regulates (+) step 2 (Il1rl2 cytokine receptor activity) [PMID 21705523]

2. cytokine receptor activity, enabled by Il1rl2 [PMID 21705523]
   occurs in: plasma membrane (part of conventional dendritic cell) [GO_REF:0000033]
   part of: cytokine-mediated signaling pathway (part of positive regulation of inflammatory response) [PMID 21705523]
   indirectly positively regulates (+) step 3 (Mapk14 MAP kinase activity) [PMID 21705523]

3. MAP kinase activity, enabled by Mapk14 [PMID 21705523]
   occurs in: cytosol (part of conventional dendritic cell) [PMID 21976273]
   part of: myeloid dendritic cell activation involved in immune response (part of cytokine-mediated signaling pathway (part of positive regulation of inflammatory response)) [PMID 21705523]